# ZntR regulon

Organism: Shewanella amazonensis SB2B
Source: RegPrecise 3
Regulator type: Transcription factor
Regulation mode: activator
Size: 2 genes in 1 operons
Method: comparative genomics reconstruction; positions are relative to the first gene's start codon

Regulated operons:
Operon zntR-PF03773
  Site: ACCTTGGATTAAACTCCAAGGT at -59 (score 7.2)
  zntR (Sama_0396): Zinc resistance transcriptional regulator, MerR family
  PF03773 (Sama_0397): Putative permease of unknown function DUF318

Biological process: Zinc resistance; Cadmium resistance
Effector: Zinc ion, (Zn2+); Cadmium, ion (Cd2+)
Regulator family: MerR
Regulator locus tag: Sama_0396
Regulog: ZntR - Shewanellaceae
